Benzydamine
Homo sapiens, Comparative Toxicogenomics Database, MeSH D001591

Benzydamine results in decreased activity of protein:
- KCNH2 (PMID 28551711)

Interactions in context:
- Benzydamine inhibits the reaction [FMO1 protein results in increased chemical synthesis of clozapine N-oxide] (PMID 18809730)
- FMO1 protein results in increased oxidation of Benzydamine (PMID 21435388)
- FMO2 protein results in increased oxidation of Benzydamine (PMID 26062974)
- [FMO2 protein results in increased oxidation of Benzydamine] which results in increased chemical synthesis of benzydamine N-oxide (PMID 26062974)
- Benzydamine inhibits the reaction [FMO3 protein results in increased chemical synthesis of clozapine N-oxide] (PMID 18809730)
- FMO3 gene polymorphism affects the metabolism of Benzydamine (PMID 17142560)
- FMO3 protein results in increased metabolism of Benzydamine (PMID 17142560)
- FMO3 protein results in increased oxidation of Benzydamine (PMID 21435388)
